A KEGG ortholog group

## Pathways
- Legionellosis (map05134)

This ortholog is glucosyltransferase Lgt1/2/3.
KEGG ortholog K15490
Symbol: lgt1_2_3
